Cell Envelope Biosynthesis in Plasmodium vivax Sal-1
Subsystem of iAM_Pv461, a genome-scale metabolic model of Plasmodium vivax Sal-1. It holds 4 reactions and 4 genes.
The model file names no subsystems; reactions are grouped by the subsystem or pathway that their identifiers have in BiGG, VMH, KEGG or MetaCyc, so a group may be only a fragment of its pathway.

1. UTP-glucose-1-phosphate uridylyltransferase (irreversible), EC 2.7.7.9, 2.7.7.64
   D-Glucose 1-phosphate + H+ + UTP => Diphosphate + UDPglucose  (cytosol)
   Genes: PVX_083075 or PVX_080375
   Rhea 19889, 19892; KEGG R00289; MetaNetX MNXR143121

2. Glutamine-fructose-6-phosphate transaminase, EC 2.6.1.16
   D-Fructose 6-phosphate + L-Glutamine => D-Glucosamine 6-phosphate + L-Glutamate  (cytosol)
   Genes: PVX_111455
   MetaNetX MNXR100107

3. GDP-D-mannose dehydratase, EC 4.2.1.47
   GDP-D-mannose => GDP-4-dehydro-6-deoxy-D-mannose + H2O  (cytosol)
   Genes: PVX_123080
   Rhea 23823, 23822; KEGG R00888; MetaNetX MNXR100377

4. UDP-N-acetylglucosamine diphosphorylase, EC 2.7.7.23
   N-Acetyl-D-glucosamine 1-phosphate + H+ + UTP => Diphosphate + UDP-N-acetyl-D-glucosamine  (cytosol)
   Genes: PVX_083075 or PVX_080375
   MetaNetX MNXR105033